# N-Citryl-ethanolamine + L-Alanine + ATP <=> Alanyl-O-citryl-aminoehanol + Orthophosphate + ADP
KEGG reaction R13583

Equation:
N-Citryl-ethanolamine + L-Alanine + ATP <=> Alanyl-O-citryl-aminoehanol + Orthophosphate + ADP

Pathways:
  Biosynthesis of various siderophores (map00975)
  Metabolic pathways (map01100)
  Biosynthesis of secondary metabolites (map01110)

Modules:
  Vibrioferrin biosynthesis, serine + citrate => vibrioferrin (M01059)

Enzymes:
  (EC 6.3.2.-)

Orthologs:
  O-citryl-ethanolamine-alanine ligase (pvsA, K28706)
